Reaction: Cyanide + 2,6-Dichlorobenzaldehyde <-> (2S)-Hydroxy-(2,6-dichlorophenyl)acetonitrile (SABIO-RK)

Baliospermum montanum: (S)-hydroxynitrile lyase (EC 4.1.2.47), bmhnl (D1MX73). Source: S-selective hydroxynitrile lyase from a plant Baliospermum montanum: molecular characterization of recombinant enzyme (PMID 21352863).
  Cyanide + 2,6-Dichlorobenzaldehyde => (2S)-Hydroxy-(2,6-dichlorophenyl)acetonitrile; tissue leaf; rate law Michaelis-Menten; recombinant; pH 4, 25 °C; kcat/Km(2,6-Dichlorobenzaldehyde) 740 M^-1 s^-1, Km(2,6-Dichlorobenzaldehyde) 0.0335 M, Vmax 0.0008383 mol s^-1 g^-1, kcat 24.7 s^-1